nickel subsulfide
Homo sapiens, Comparative Toxicogenomics Database, MeSH C017557

Nickel subsulfide results in decreased expression of mRNA:
- ATN1, CASP4, CCL2, CCNK, COL4A2, CTTN, CYP1B1, EGR1, EPHA2, GPX1, HDGF, HSP90AA1, ITGB4, JUP, MAPKAPK2, MYC, RFC4, TFAP2A, TNFAIP2, TNK1, TRRAP, VEZF1, ZFP36L1, ZYX (PMID 12760830)

Nickel subsulfide results in increased expression of mRNA:
- IGFBP3, PSMA3, RPA3, RPS3A, UBC (PMID 12760830)
- FOS, JUN, SERPINE1 (PMID 11504688)
- CXCL8 (PMID 11978798)
- NDRG1 (PMID 12729255)

Nickel subsulfide results in decreased expression of protein:
- BCL2, BCL2L1 (PMID 20112989)

Nickel subsulfide results in increased expression of protein:
- CXCL8, HIF1A (PMID 11978798)

Nickel subsulfide results in increased phosphorylation of protein:
- FOS, JUN (PMID 11504688)

Interactions in context:
- U 0126 inhibits the reaction [nickel subsulfide results in increased expression of CXCL8 mRNA] (PMID 11978798)
- Wortmannin inhibits the reaction [nickel subsulfide results in increased expression of CXCL8 mRNA] (PMID 11978798)
- MAP3K5 protein affects the susceptibility to nickel subsulfide (PMID 20112989)
- nickel subsulfide results in increased phosphorylation of and results in increased activity of MAP3K5 protein (PMID 20112989)
